Regulon: Glycine regulon
Organism: Burkholderia cepacia AMMD
Source: RegPrecise 3
Regulator type: RNA regulatory element
Size: 5 genes in 1 operons
Method: comparative genomics reconstruction; positions are relative to the first gene's start codon
Biological process: Glycine metabolism
Effector: Glycine
Regulator family: RF00504
Regulog: Glycine - Burkholderia

Regulated operons:
Operon gcvT-gcvH-gcvP-Bamb_0130-sdaA
  Element: CCCGCACGCGTCGGG... at -355 (score 35.1); CTCCCCGCACTCTGG... at -219 (score 29.6)
  gcvT (Bamb_0133): Aminomethyltransferase (glycine cleavage system T protein) (EC 2.1.2.10)
  gcvH (Bamb_0132): Glycine cleavage system H protein
  gcvP (Bamb_0131): Glycine dehydrogenase [decarboxylating] (glycine cleavage system P protein) (EC 1.4.4.2)
  Bamb_0130: hypothetical protein
  sdaA (Bamb_0129): L-serine dehydratase (EC 4.3.1.17)
